# Homocysteine S-methyltransferase 1 (MHT1, YLL062C, UniProt Q12525); also called S-methylmethionine:homocysteine methyltransferase 1, SMM:Hcy S-methyltransferase 1

Organism: Saccharomyces cerevisiae S288C
EC: 2.1.1.10
Location: Cytoplasm
General function: Involved in homocysteine S-methyltransferase activity
Specific function: Homocysteine S-methyltransferase involved in the conversion of S-adenosylmethionine (AdoMet) to methionine to control the methionine/AdoMet ratio. Converts also S- methylmethionine (SMM) to methionine

## Reactions
L-Homocysteine + S-Adenosylmethionine => L-Methionine + S-Adenosylhomocysteine + hydron

## Pathways
Cysteine and methionine metabolism (ec00270)

## Metabolites
S-Adenosylhomocysteine; L-Methionine; S-Methyl-L-methionine; Homocysteine; S-Adenosyl-L-methionine; L-Homocysteine; hydron

## Gene Ontology
Function: transferase activity, transferring one-carbon groups; methyltransferase activity; S-methyltransferase activity; homocysteine S-methyltransferase activity; catalytic activity; transferase activity

## References
PMID 9169871, PMID 17322287, PMID 11013242, PMID 14562095, PMID 14562106